MNXR197508: reaction in the MetaNetX namespace

Reaction: (5E)-3-amino-4-sulfanyl-5-(sulfanylmethylidene)pyrrolidin-2-one + Acceptor = (5E)-3-imino-4-sulfanyl-5-(sulfanylmethylidene)pyrrolidin-2-one + a reduced two electron carrier
Not balanced or not checked.
Compounds:
- (5E)-3-amino-4-sulfanyl-5-(sulfanylmethylidene)pyrrolidin-2-one (MNXM1368559; seedM:cpd35056), C5H8N2OS2, charge 0, SMILES [NH3+]C1C(=O)NC(C=S)C1[S-]
- Acceptor (MNXM8975; keggC:C00028)
- (5E)-3-imino-4-sulfanyl-5-(sulfanylmethylidene)pyrrolidin-2-one (MNXM1370833; seedM:cpd32000), C5H5N2OS2, charge -1, SMILES N=C1C(=O)NC(C=S)C1[S-]
- a reduced two electron carrier (MNXM36; metacycM:Donor-H2), H4*, charge 0, SMILES [H][*]([H])([H])[H]

The same reaction in each source database:
- ModelSEED rxn46628: Acceptor + (5E)-3-amino-4-sulfanyl-5-(sulfanylmethylidene)pyrrolidin-2-one = H+ + Donor-H2 + (5E)-3-imino-4-sulfanyl-5-(sulfanylmethylidene)pyrrolidin-2-one
